Acetylcholine
Macaca fuscata, Comparative Toxicogenomics Database, MeSH D000109

Effects on cell and tissue processes:
- 17-octadecynoic acid inhibits the reaction [Acetylcholine inhibits the reaction [Dinoprost results in increased positive regulation of vasoconstriction]], in Arteries (PMID 12675279)
- Acetylcholine inhibits the reaction [Dinoprost results in increased positive regulation of vasoconstriction], in Arteries (PMID 12675279)
- Ketoconazole inhibits the reaction [Acetylcholine inhibits the reaction [Dinoprost results in increased positive regulation of vasoconstriction]], in Arteries (PMID 12675279)
- Quinacrine inhibits the reaction [Acetylcholine inhibits the reaction [Dinoprost results in increased positive regulation of vasoconstriction]], in Arteries (PMID 12675279)
